# 4-[2-[4-[3-(trifluoromethyl)phenyl]-1-piperazinyl]ethyl]aniline
Type: chemical
Organism: Homo sapiens
Identifier: CHEBI:92250

Targets:
- 4-[2-[4-[3-(trifluoromethyl)phenyl]-1-piperazinyl]ethyl]aniline (chemical) up-regulates the activity of HTR1A by chemical activation. PMID 9760039